TCERG1 (transcription elongation regulator 1)
Signalling relations curated in SPIKE. Organism: Homo sapiens.

Interacts with: HTT (IP) [PMID 15383276, 16713569]; CHD3 (IP) [PMID 15383276, 16713569]; SETDB1 (IP) [PMID 15383276, 16713569]; HSPA1A (IP) [PMID 16713569]; U2AF2 (IP) [PMID 16713569]; PIAS4 (IP) [PMID 15383276, 16713569]; LUC7L (IP) [PMID 15383276, 16713569]; WWOX [PMID 16055720]; WBP4 [PMID 16055720]; BARD1 (IP) [PMID 15383276, 16713569]; PCBP1 (IP) [PMID 16713569]; SF3A2 [PMID 17332742]; GRB2 (Y2H) [PMID 20936779]